# BgrT2 regulon

Organism: Bifidobacterium angulatum DSM 20098
Source: RegPrecise 3
Regulator type: Transcription factor
Size: 1 genes in 1 operons
Method: comparative genomics reconstruction; positions are relative to the first gene's start codon

Regulated operons:
Operon bglX2
  Site: AACTACCAAATGGTATTT at -54 (score 6.5)
  bglX2 (BIFANG_00887): Beta-glucosidase (EC 3.2.1.21)

Biological process: Beta-glucosides utilization
Regulator family: TetR
Regulator locus tag: BIFANG_00885
Regulog: BgrT2 - Bifidobacteriaceae
